A KEGG ortholog group

Diseases:
  Spermatogenic failure (H01282)

Functional classification:
  KEGG Orthology (KO) > Brite Hierarchies > Protein families: genetic information processing > DNA repair and recombination proteins
  DNA repair and recombination proteins > Eukaryotic type > TLS (translesion DNA synthesis) factors > Other TLS factors

Name of this ortholog: germ cell nuclear acidic protein
KEGG ortholog K26957
Symbol: GCNA, ACRC

Genes in model organisms:
  Homo sapiens (human): GCNA
  Drosophila melanogaster (fruit fly): Gcna
  Caenorhabditis elegans (nematode): gcna-1
  Danio rerio (zebrafish): gcna
  Schizosaccharomyces pombe (fission yeast): SPOM_SPBC19G7.04

Cross-references:
  GO: 0032184

References:
  Nolte D et al. ACRC codes for a novel nuclear protein with unusual acidic repeat tract and maps to DYT3 (dystonia parkinsonism) critical interval in xq13.1. Neurogenetics 3:207-13 (2001) doi:10.1007/s100480100120
